Organism: Mus musculus (Mouse)

Sub-pathway: GMP from XMP (L-Gln route)
Step 1 of 1: GMP synthase [glutamine-hydrolyzing], gene Gmps, UniProt Q3THK7, EC 6.3.5.2
  XMP + L-glutamine + ATP + H2O => GMP + L-glutamate + AMP + diphosphate + 2 H(+) [RHEA:11680] PMID:240826
  Cofactors: Mg(2+)
  Regulation: Stimulated by dithiothreitol and inhibited by 2-mercaptoethanol, p-chloromercuribenzoate and hydroxylamine.
  Location: Cytoplasm, cytosol

Pathway: GMP biosynthesis (purine metabolism) in Mus musculus (Mouse).
